One subsystem of Moore2023 - Gloeocapsopsis dulcis model  (BioModels MODEL2303050001), a genome-scale metabolic model of Gloeocapsopsis dulcis: 16 reactions.
The model assigns no subsystems; reactions are grouped by the KEGG pathway of their KEGG reaction, so a group may be only a fragment of its pathway.

1. Hydrogen:Coenzyme F420 oxidoreductase, EC 1.12.98.1
   Coenzyme F420 + H2 => Reduced coenzyme F420  (cytosol)
   Rhea 23763; KEGG R03025; MetaNetX MNXR107897

2. (S)-malate:NAD+ oxidoreductase, EC 1.1.1.299, 1.1.1.37
   NAD + L-Malate <=> NADH + Oxaloacetate + H+  (cytosol)
   Rhea 21435; KEGG R00342; MetaNetX MNXR101439

3. phosphate:oxaloacetate carboxy-lyase (adding phosphate;phosphoenolpyruvate-forming), EC 4.1.1.31
   Phosphate + Oxaloacetate + H+ <=> H2O + CO2 + Phosphoenolpyruvate  (cytosol)
   Rhea 23075; KEGG R00345; MetaNetX MNXR103096

4. 2-phospho-D-glycerate hydro-lyase (phosphoenolpyruvate-forming), EC 4.2.1.11
   2-Phospho-D-glycerate <=> H2O + Phosphoenolpyruvate  (cytosol)
   Rhea 10167; KEGG R00658; MetaNetX MNXR97932

5. 2-Phospho-D-glycerate 2,3-phosphomutase, EC 5.4.2.11, 5.4.2.1, 5.4.2.12
   2-Phospho-D-glycerate <=> 3-Phosphoglycerate  (cytosol)
   Rhea 15904; KEGG R01518; MetaNetX MNXR102547, MNXR133115

6. 3-Phospho-D-glycerate:NAD+ 2-oxidoreductase, EC 1.1.1.95
   NAD + 3-Phosphoglycerate <=> NADH + H+ + 3-Phosphonooxypyruvate  (cytosol)
   Rhea 12644; KEGG R01513; MetaNetX MNXR132639, MNXR102527

7. 5,10-Methylenetetrahydrofolate:glycine hydroxymethyltransferase, EC 2.1.2.1
   H2O + Glycine + 5-10-Methylenetetrahydrofolate <=> L-Serine + Tetrahydrofolate  (cytosol)
   Rhea 15484; KEGG R00945; MetaNetX MNXR139018, MNXR141852

8. ATP:acetate phosphotransferase, EC 2.7.2.1, 2.7.2.15
   ADP + Acetylphosphate => ATP + Acetate  (cytosol)
   Rhea 11355; KEGG R00315; MetaNetX MNXR95269

9. Acetate:CoA ligase (AMP-forming), EC 6.2.1.1
   ATP + CoA + Acetate => PPi + AMP + Acetyl-CoA + H+  (cytosol)
   Rhea 23179; KEGG R00235; MetaNetX MNXR95413

10. ATP:pyruvate,water phosphotransferase, EC 2.7.9.2
   H2O + ATP + Pyruvate => Phosphate + AMP + Phosphoenolpyruvate + 3 H+  (cytosol)
   Rhea 11367, 11365; KEGG R00199; MetaNetX MNXR103140

11. D-fructose-1,6-bisphosphate D-glyceraldehyde-3-phosphate-lyase (glycerone-phosphate-forming), EC 4.1.2.13
   D-fructose-1,6-bisphosphate <=> Glycerone-phosphate + Glyceraldehyde3-phosphate  (cytosol)
   Rhea 14732; KEGG R01068; MetaNetX MNXR99459

12. ATP:D-fructose-6-phosphate 1-phosphotransferase, EC 2.7.1.11
   ATP + D-fructose-6-phosphate => ADP + H+ + D-fructose-1,6-bisphosphate  (cytosol)
   Rhea 16112; KEGG R00756; MetaNetX MNXR138694

13. D-Fructose-1,6-bisphosphate 1-phosphohydrolase, EC 3.1.3.11
   H2O + D-fructose-1,6-bisphosphate => Phosphate + D-fructose-6-phosphate  (cytosol)
   Rhea 11065, 11067; KEGG R00762; MetaNetX MNXR138346

14. S-(hydroxymethyl)glutathione dehydrogenase, EC 1.1.1.284, 1.-.-.-
   NAD + S-(Hydroxymethyl)glutathione <=> NADH + H+ + S-Formylglutathione  (cytosol)
   Rhea 19988; KEGG R06983; MetaNetX MNXR99237

15. S-Formylglutathione hydrolase, EC 3.1.2.12
   H2O + S-Formylglutathione <=> GSH + Formate + H+  (cytosol)
   Rhea 14964, 14962; KEGG R00527; MetaNetX MNXR104357

16. S-(hydroxymethyl)glutathione synthase, EC 4.4.1.22
   GSH + Formaldehyde <=> S-(Hydroxymethyl)glutathione  (cytosol)
   Rhea 22491, 22489; KEGG R06982; MetaNetX MNXR99239

Subsystem: Methane metabolism